DISC1
Organism: Homo sapiens

Complexes listed under this subunit:
1. DISC1-FEZ1 complex: FEZ1, DISC1 [CORUM; PMID 12874605]
2. DISC1-DRD2 complex: DRD2, DISC1 [CORUM; PMID 25433637]
3. DISC1-RHOT1 complex: RHOT1, DISC1 [CORUM; PMID 24092329]
4. DISC1-ZNF365 complex: ZNF365, DISC1 [CORUM; PMID 19191256]
5. PDE4B-DISC1 complex: PDE4B, DISC1 [CORUM, hu.MAP3; PMID 16293762]
6. HTT-DISC1-PDE4B complex: HTT, PDE4B, DISC1 [CORUM; PMID 28263187]
7. DISC-FEZ1-F-actin complex: Q6PJ43, FEZ1, DISC1 [CORUM; PMID 12874605]